Category: Canonical high mobility group
Organism: Homo sapiens
Source: HGNC, mainclass

Members (11):
- HMGA1, HMGA2, HMGB1, HMGB2, HMGB3, HMGB4, HMGN1, HMGN2, HMGN3, HMGN4, HMGN5